Hypoxia and Temperature Regulated Morphogenesis in Candida albicans
Hypoxia and Temperature Regulated Morphogenesis in Candida albicans . Prashant R. Desai, et al. PLoS Genet. 2015 Aug;11(8):e1005447. PMC4537295, F10

(A) Transcriptional circuits. Hypoxic repressors Efg1 and Bcr1 (red) and hypoxic activators Ace2 and Brg1 (green) are mutually connected in regulatory circuits to regulate hypha formation of C. albicans. Note that regulatory circuits differ depending on the availability of CO2 (blue arrows). (B) Morphogenetic signaling pathways. Under normoxia both Cek1 and PKA kinase pathways trigger hypha formation; Efg1 phosphorylation provides a major signalling input. Under hypoxia, at temperatures ≤ 35°C, low levels of Efg1 phosphorylation block the Cek1 pathway, thereby preventing hyphal induction by both pathways.

Possible Homo sapiens genes, matched automatically to the figure's text: ACE2
